NR3C1 (nuclear receptor subfamily 3 group C member 1) (part 1 of 2)
Homo sapiens, CollecTRI2

Regulator class: DNA-binding transcription factor
Content: signed links from curated resources and from text mining of abstracts (ExTRI2); counts in brackets are statements of an increase or a decrease

Activated targets (468):
- A2M: ExTRI2; PMID 14522952, 2468362
- AASS: ExTRI2; PMID 26088140
- ABCB1: ExTRI2, GEREDB (9 up, 1 down); PMID 17572486, 18524938, 30264400, 22570346, 32748370, 37476954, 9044851
- ABCB11: ExTRI2; PMID 21330447
- ABCB4: ExTRI2; PMID 18524938
- ABCC2: ExTRI2, GEREDB; PMID 10526169, 21330447, 18524938
- ABCC5: ExTRI2; PMID 37476954
- ABCG2: ExTRI2, GEREDB (1 up, 1 down); PMID 18524938, 18692485
- ABCG4: ExTRI2, NTNU Curated; PMID 16254209
- ACADS: ExTRI2; PMID 37454871
- ACE: ExTRI2 (3 up, 0 down); PMID 29844424, 11759404, 1382764, 15932931, 32494933
- ACE2: ExTRI2; PMID 35219660, 34538460
- ACO1: ExTRI2, NTNU Curated (2 up, 0 down); PMID 21359952
- ACSM3 (acyl-CoA synthetase medium chain family member 3): ExTRI2; PMID 3023887
- ACTA2: ExTRI2; PMID 35792448
- ADAMTS12: ExTRI2; PMID 31958317
- ADCYAP1: ExTRI2; PMID 17884294
- ADIPOQ: ExTRI2 (3 up, 1 down); PMID 24430397, 10554443, 21667402, 34827571, 36379105
- ADIPOR1: ExTRI2; PMID 10554443
- ADIPOR2 (adiponectin receptor 2): ExTRI2, GEREDB, NTNU Curated (4 up, 0 down); PMID 16609881
- ADM: GEREDB; PMID 7895664
- ADRB1 (adrenoceptor beta 1): ExTRI2, NTNU Curated (3 up, 0 down); PMID 11476950, 12742828
- ADRB2: ExTRI2; PMID 10549054
- AGRP: ExTRI2 (3 up, 0 down); PMID 27578785, 23897430, 34215821, 34639172, 20022934
- AGT: ExTRI2, NTNU Curated (5 up, 0 down); PMID 15630592, 15854165, 17475670, 20978123, 1707127, 8413821, 12414793, 12915696
- AGTR1: ExTRI2 (2 up, 0 down); PMID 25972014, 25265380
- AGTR2: ExTRI2 (2 up, 1 down); PMID 32791177, 25265380, 25972014
- AHR (aryl hydrocarbon receptor): ExTRI2, NTNU Curated (5 up, 0 down); PMID 18086832, 27856527, 17690134, 25000292
- ALB: ExTRI2; PMID 19087426, 2892837, 2454390
- ALOX5: ExTRI2; PMID 20817008
- ALPI: ExTRI2; PMID 10691970
- AMPD3: ExTRI2; PMID 30194287
- ANGPTL4: ExTRI2, NTNU Curated (2 up, 0 down); PMID 19628874, 25972147, 24565756, 28056052, 31053639, 22267746, 35422905
- ANGPTL7: ExTRI2; PMID 17768383
- ANPEP: ExTRI2; PMID 9676580
- ANXA1: ExTRI2, NTNU Curated (6 up, 1 down); PMID 17785822, 15464020, 31618599, 7208776, 29997111, 15753895, 8256657
- APOA1: ExTRI2 (4 up, 0 down); PMID 8706754
- APP: ExTRI2 (2 up, 0 down); PMID 28855330, 37494768
- AQP1: ExTRI2; PMID 30194287
- AQP2: ExTRI2 (8 up, 1 down); PMID 34925053, 35685285, 31863073, 26578982
- AQP3: ExTRI2 (2 up, 0 down); PMID 25339224
- AQP5: ExTRI2; PMID 20042713
- AR: ExTRI2, NTNU Curated (4 up, 0 down); PMID 12742828, 11181525, 35569447, 22999881, 35184651, 33887398
- ARG1: ExTRI2; PMID 26500844, 37291976, 22664747
- ARNT: ExTRI2 (3 up, 0 down); PMID 27856527
- ARRB1: ExTRI2; PMID 36969037, 23045642
- ASAH2: ExTRI2, GEREDB (2 up, 0 down); PMID 20375982
- ATG12: ExTRI2; PMID 37039556
- ATG16L2: ExTRI2; PMID 37039556
- ATG5: ExTRI2; PMID 37039556
- ATG9A: ExTRI2; PMID 37039556
- AVPR2: ExTRI2; PMID 35685285
- AXIN2: ExTRI2; PMID 23996200
- AXL: ExTRI2; PMID 29997111
- AZGP1: ExTRI2; PMID 15714206
- BACE1: ExTRI2; PMID 33519376
- BAD: TRRUST; PMID 17496926
- BAG1: ExTRI2 (2 up, 0 down); PMID 22396868, 22647578
- BATF2: ExTRI2 (2 up, 0 down); PMID 26808579
- BAX: ExTRI2, TRRUST (5 up, 2 down); PMID 17496926, 32333135, 19669692, 11080152, 31462891, 27452798, 16446049, 20623537
- BCL2L1: ExTRI2, NTNU Curated (14 up, 2 down); PMID 12637494, 21723861, 26483423, 26715915, 35734930, 20015838, 19228956, 21121775 and 5 more
- BCL2L11: ExTRI2 (3 up, 1 down); PMID 23425966, 32242100, 21121775, 25336632, 35734930, 31462891, 30537507, 20697841 and 1 more
- BIRC3 (baculoviral IAP repeat containing 3): ExTRI2 (2 up, 0 down); PMID 37289679, 28582465, 16144937
- BMF: ExTRI2 (2 up, 0 down); PMID 21121775, 31462891
- BMP2: ExTRI2; PMID 18787189
- BNIP3: ExTRI2, NTNU Curated; PMID 17110051
- BOK (BCL2 family apoptosis regulator BOK): ExTRI2; PMID 31462891
- BRCA1 (BRCA1 DNA repair associated): ExTRI2, TRRUST, NTNU Curated (7 up, 0 down); PMID 22328717, 26442220, 24755251
- C4A: ExTRI2; PMID 9727045
- C4BPA: ExTRI2; PMID 1400358
- CALCR: ExTRI2; PMID 16614077
- CALD1: ExTRI2, TRRUST, GEREDB, NTNU Curated, DoRothEA_A (13 up, 0 down); PMID 18772142, 19564873, 37573448
- CAMK1G: ExTRI2 (2 up, 0 down); PMID 36293185
- CASP3: ExTRI2; PMID 21984896
- CASP6 (caspase 6): ExTRI2; PMID 17682054
- CAT: ExTRI2 (10 up, 0 down); PMID 12379279, 3742595, 1359888, 8052262, 7947689, 10590836
- CAV1: ExTRI2, GEREDB (3 up, 0 down); PMID 17537407, 20098621, 23637179
- CBLB: ExTRI2; PMID 32510085
- CBR1: ExTRI2 (3 up, 0 down); PMID 24654784
- CCL20: ExTRI2 (3 up, 0 down); PMID 24627531, 27998979, 36646303
- CCL8: ExTRI2; PMID 36674967
- CCN2: ExTRI2, GEREDB (8 up, 0 down); PMID 17602195, 31018484, 34272474, 14555275
- CCN5: ExTRI2; PMID 22765757
- CCR2: ExTRI2, GEREDB (2 up, 0 down); PMID 18477503
- CCR5: ExTRI2 (2 up, 0 down); PMID 30867477, 29698514
- CD163: ExTRI2 (3 up, 0 down); PMID 10725797, 29997111, 27725129, 27698011
- CD83: ExTRI2; PMID 15922722
- CD86: ExTRI2; PMID 24965772, 15922722
- CDK5R1: ExTRI2; PMID 31439587
- CDK5R2: ExTRI2; PMID 31439587
- CDKN1A: ExTRI2, TRRUST, GEREDB, NTNU Curated (19 up, 2 down); PMID 17989362, 15466360, 12969137, 11080152, 10413457, 9873044, 9442037, 23425966 and 10 more
- CDKN1B: ExTRI2 (3 up, 1 down); PMID 21483429, 10373553, 22064387, 15698542, 30375484
- CDKN1C: ExTRI2, NTNU Curated (6 up, 0 down); PMID 12790805, 34272384, 37035141, 22064387, 21483429
- CDX2: ExTRI2; PMID 25744420
- CEBPA: ExTRI2, SIGNOR (10 up, 0 down); PMID 11279134, 27777311, 19631715, 25203139, 8816441, 9442037
- CEBPB: ExTRI2, SIGNOR (4 up, 0 down); PMID 27777311, 15502011
- CEBPD: ExTRI2, SIGNOR (9 up, 0 down); PMID 10649448, 1840554, 36071319, 20844262, 27777311, 31991567, 28428441, 8034662
- CFTR: ExTRI2, NTNU Curated; PMID 23325854, 19617352
- CH25H: ExTRI2; PMID 24755251
- CHGA: ExTRI2; PMID 7989592
- CHRNA7: ExTRI2, NTNU Curated (2 up, 0 down); PMID 15147903, 20153739
- CIZ1: ExTRI2; PMID 19124469
- CLDN5: ExTRI2, GEREDB, NTNU Curated (3 up, 0 down); PMID 18501346, 23637179
- CLIC1: ExTRI2; PMID 26652733
- CLOCK: ExTRI2; PMID 30659595, 20649850, 26403971
- CNR1 (cannabinoid receptor 1): ExTRI2 (2 up, 0 down); PMID 25263804, 16150424
- CNR2: ExTRI2; PMID 16150424
- CORO1A (coronin 1A): ExTRI2; PMID 37035141
- CPB2: ExTRI2, NTNU Curated; PMID 12645517, 17593031
- CPS1: ExTRI2, NTNU Curated (4 up, 1 down); PMID 9774647, 10562461, 17140418
- CPT1B: ExTRI2; PMID 35414712
- CRABP1: ExTRI2; PMID 34830120
- CREG1: ExTRI2; PMID 32067910
- CSF1: ExTRI2; PMID 37224504, 9625780
- CSF1R: ExTRI2, TRRUST, GEREDB (2 up, 0 down); PMID 11891846, 15118624
- CSF3: ExTRI2 (2 up, 0 down); PMID 9625780, 10554397
- CSN2: ExTRI2, NTNU Curated (21 up, 1 down); PMID 9973262, 10418993, 11287629, 12954634, 16973758, 23313770, 9252424, 11158330 and 11 more
- CXADR: ExTRI2; PMID 23220176, 12695351
- CXCL10: ExTRI2 (3 up, 0 down); PMID 28679952
- CXCL5: ExTRI2, CytReg (2 up, 0 down); PMID 25064128, 10554397
- CXCL9: ExTRI2; PMID 36674967
- CXCR4: ExTRI2 (6 up, 0 down); PMID 28263313, 24051033, 35861015, 15153539, 15528395, 32571841
- CYB561: ExTRI2; PMID 30194287
- CYBA: ExTRI2; PMID 9856978
- CYP11A1: ExTRI2; PMID 24424066
- CYP19A1 (cytochrome P450 family 19 subfamily A member 1): ExTRI2, TRRUST, GEREDB, NTNU Curated (13 up, 3 down); PMID 16740737, 3347052, 2347895, 15072557, 22705581, 10715546, 26968343, 8923461 and 3 more
- CYP1A1: ExTRI2, GEREDB, NTNU Curated (10 up, 0 down); PMID 9512490, 2916850, 9126348, 24120730, 24091107, 8903507, 9010625, 2536161
- CYP24A1: ExTRI2 (5 up, 0 down); PMID 20564225, 31352041
- CYP27A1: ExTRI2, NTNU Curated (4 up, 0 down); PMID 18817892
- CYP2A6: ExTRI2, GEREDB, NTNU Curated (4 up, 0 down); PMID 17978169, 19702528
- CYP2B6 (cytochrome P450 family 2 subfamily B member 6): ExTRI2, GEREDB, NTNU Curated (11 up, 0 down); PMID 19702527, 12695351, 11093784, 14683479, 12815172, 16608920, 23220176
- CYP2C19: ExTRI2, NTNU Curated (3 up, 0 down); PMID 12869636
- CYP2C9: ExTRI2, NTNU Curated (2 up, 0 down); PMID 19702536, 17572486, 11679585, 24960263, 16188404, 19515014, 11181490, 12815172 and 1 more
- CYP3A4: ExTRI2, NTNU Curated (37 up, 4 down); PMID 18805405, 7499421, 10772626, 17572486, 11602528, 12673034, 17640954, 30264400 and 29 more
- CYP3A5 (cytochrome P450 family 3 subfamily A member 5): ExTRI2, NTNU Curated (13 up, 0 down); PMID 12538830, 24555085, 15698577, 16430309, 8569713, 22673009, 30919109
- CYP3A7: ExTRI2, NTNU Curated (2 up, 0 down); PMID 22253426, 22673009, 29911787
- DBH: ExTRI2, NTNU Curated; PMID 7984052, 30576626
- DCTN6: ExTRI2 (4 up, 0 down); PMID 22064387, 10373553, 21483429, 6298127, 36434273
- DDIT4: ExTRI2 (5 up, 2 down); PMID 21284984, 19297425, 35077705, 29876006, 12736248, 37483165, 37280729, 37109470 and 6 more
- DHRS9: GEREDB; PMID 9495812
- DIO1: ExTRI2; PMID 16326019
- DKK1: ExTRI2 (2 up, 0 down); PMID 22048647, 26156427
- DLG4: ExTRI2; PMID 30003950
- DNMT3B: ExTRI2; PMID 30852742
- DPAGT1: ExTRI2, GEREDB (2 up, 0 down); PMID 12649593
- DPEP1: ExTRI2 (3 up, 0 down); PMID 35108055
- DPP4: ExTRI2 (3 up, 0 down); PMID 31988243, 7207377
- DRD2: ExTRI2; PMID 30837489
- DUSP1: ExTRI2, HTRI, NTNU Curated (27 up, 4 down); PMID 18682532, 17513787, 20858750, 23572530, 24418482, 25972147, 15476200, 31189975 and 28 more
- DUSP4: ExTRI2; PMID 7207676
- DUSP5 (dual specificity phosphatase 5): ExTRI2; PMID 24615402
- ELF5: ExTRI2; PMID 20880987
- ELN: ExTRI2 (2 up, 0 down); PMID 32460513, 23696835
- ENDOU: ExTRI2 (2 up, 0 down); PMID 21367534
- ENPEP (glutamyl aminopeptidase): ExTRI2; PMID 1756856
- ENPP2: ExTRI2; PMID 32953885
- EPAS1: ExTRI2; PMID 26825173
- EPO: ExTRI2, NTNU Curated (5 up, 0 down); PMID 20631191
- EZH2: ExTRI2; PMID 27060168
- F2R: ExTRI2; PMID 11733402
- FADS1 (fatty acid desaturase 1): ExTRI2; PMID 31511352
- FAM107A: ExTRI2; PMID 20525385
- FAS: ExTRI2, GEREDB, NTNU Curated (2 up, 2 down); PMID 15590983, 15289452, 15802531, 32998617, 33881729, 15057917
- FASN: ExTRI2; PMID 25179821, 29302209, 30776459, 27324140
- FBXO32 (F-box protein 32): ExTRI2, GEREDB (7 up, 0 down); PMID 19059383, 18615595, 37109470, 28246104, 17003238, 17622304
- FCGR1A: ExTRI2, NTNU Curated (3 up, 0 down); PMID 10820245, 8617972
- FGF21: ExTRI2 (7 up, 0 down); PMID 28088388, 25495872, 34748822, 35422905
- FGFR1: ExTRI2; PMID 20855522
- FGG: GEREDB; PMID 11222746
- FKBP5: ExTRI2, GEREDB (23 up, 3 down); PMID 12519866, 18524780, 25972147, 30522007, 20880987, 32146686, 27915167, 6553161 and 34 more
- FN1: ExTRI2, GEREDB, NTNU Curated (6 up, 0 down); PMID 3611064, 16303956, 32460513, 35749380, 34970541, 35792448, 6678610, 29257300 and 1 more
- FNDC5: ExTRI2; PMID 28240298
- FOSL1: ExTRI2; PMID 15899836
- FOXA1: ExTRI2; PMID 27062924, 37691854
- FOXO1 (forkhead box O1): ExTRI2, GEREDB (7 up, 1 down); PMID 19059383, 20079455, 24971545, 37109470, 23435785, 25644419
- FOXO3: ExTRI2, SIGNOR (6 up, 2 down); PMID 22848740, 28246104, 24717973, 18239069, 26758684, 16690749
- FTO: ExTRI2; PMID 37039556
- FXYD4: ExTRI2; PMID 10067846
- G6PC1: ExTRI2, SIGNOR, NTNU Curated (10 up, 0 down); PMID 26652733, 16037130, 22457708, 33881729, 22833655, 18847435, 10555968, 21163329 and 3 more
- G6PC2: ExTRI2; PMID 27653037, 27300767
- GABPB1: ExTRI2 (2 up, 0 down); PMID 22328717, 26442220
- GAD2: ExTRI2; PMID 35705957
- GCA: ExTRI2; PMID 36873102
- GH1: ExTRI2, NTNU Curated (2 up, 0 down); PMID 3018491, 22160539, 2983311, 3004851, 3016408, 3695477, 3767304
- GHR: ExTRI2; PMID 1993081
- GHRL (ghrelin and obestatin prepropeptide): ExTRI2; PMID 22120831
- GKN2: ExTRI2; PMID 32226647
- GLCCI1: ExTRI2, NTNU Curated (2 up, 0 down); PMID 8843413
- GLUL: ExTRI2, GEREDB, NTNU Curated (10 up, 0 down); PMID 7838155, 9022717, 8094246, 25972147, 8772537, 2879727, 1976636, 34491525 and 4 more
- GNRHR: ExTRI2, NTNU Curated; PMID 12644302, 19812390
- GORASP1: ExTRI2; PMID 23637179
- GOT1: ExTRI2, NTNU Curated (4 up, 0 down); PMID 19087426, 15331759, 7472680, 16182522
- GOT2: ExTRI2 (2 up, 0 down); PMID 7174638, 7969140
- GPX3: ExTRI2 (2 up, 0 down); PMID 27484907
- GRIA2: ExTRI2; PMID 19305644
- GRIN1 (glutamate ionotropic receptor NMDA type subunit 1): ExTRI2; PMID 16319314
- GRIN2B: ExTRI2; PMID 28579944
- GSTA1: ExTRI2; PMID 28483492, 16608920
- GSTM5: ExTRI2; PMID 32953885
- GZMA: ExTRI2, HTRI; PMID 17180578, 17682054
- H6PD: ExTRI2, NTNU Curated (3 up, 0 down); PMID 23125313
- HAND2: ExTRI2 (3 up, 0 down); PMID 34014371
- HAP1: ExTRI2; PMID 32581713
- HBB (hemoglobin subunit beta): ExTRI2; PMID 19375647
- HCAR3: ExTRI2; PMID 19278840
- HCFC1: ExTRI2 (2 up, 0 down); PMID 37022165, 38173564
- HDAC2: ExTRI2 (4 up, 1 down); PMID 26888924, 32321402, 19339282, 30821590, 28402861
- HDAC7: ExTRI2; PMID 29902490
- HIF3A: ExTRI2; PMID 6553161
- HMGB1: ExTRI2 (3 up, 0 down); PMID 32344830, 27595136, 37566177
- HMGCR (3-hydroxy-3-methylglutaryl-CoA reductase): ExTRI2; PMID 762197
- HNF1A: ExTRI2 (2 up, 0 down); PMID 25744420, 16360646
- HNF4A (hepatocyte nuclear factor 4 alpha): ExTRI2, SIGNOR, NTNU Curated (7 up, 2 down); PMID 17978169, 24399729, 19540905, 16644723
- HP: ExTRI2, GEREDB, NTNU Curated (4 up, 0 down); PMID 9169415, 20155810
- HPGD (15-hydroxyprostaglandin dehydrogenase): ExTRI2 (7 up, 2 down); PMID 23506845, 15680906, 12788907, 10343931
- HSD11B1: ExTRI2, NTNU Curated (5 up, 0 down); PMID 12390875, 17951535, 32328292, 24755251, 11344242, 15586384, 24511146, 23009206
- HSD11B2: ExTRI2, TRRUST, NTNU Curated (8 up, 5 down); PMID 17551100, 35588619, 29648494, 15531519, 34808367, 34411824, 21042587, 32757222 and 1 more
- HSD3B2: NTNU Curated; PMID 12429139, 23831357
- HSH2D: ExTRI2; PMID 17184966
- HSP90AA1: ExTRI2 (2 up, 0 down); PMID 18758226, 35184651, 1525042
- HSPA1B (heat shock protein family A (Hsp70) member 1B): ExTRI2 (2 up, 0 down); PMID 23935933, 20127047
- HTT: ExTRI2; PMID 26239075
- ID4: ExTRI2; PMID 19957534
- IDO2: ExTRI2; PMID 27142940
- IGF1: ExTRI2 (3 up, 3 down); PMID 27500692, 15011750, 15037546, 30273601, 8780229, 9227619, 31765739, 10840365
- IGFBP1: ExTRI2, NTNU Curated (8 up, 0 down); PMID 18483179, 23161582, 9369450, 16239257, 28125591, 7983014
- IGFBP3: ExTRI2, GEREDB; PMID 16690749, 15011750
- IGFBP4: ExTRI2; PMID 27141101
- IGHE: ExTRI2; PMID 21875545
- IL10: ExTRI2, NTNU Curated (6 up, 0 down); PMID 23667643, 32945410, 9886996, 9630160, 17079708, 25202013, 23586673
- IL1RN: ExTRI2 (2 up, 0 down); PMID 38117084, 8550797
- IL4: ExTRI2, CytReg (4 up, 0 down); PMID 10623828, 7929803, 8335935
- IL7R: ExTRI2, NTNU Curated (2 up, 0 down); PMID 15944284, 29396162
- INSR: ExTRI2, NTNU Curated (2 up, 0 down); PMID 7815387, 8058070
- IPO13: ExTRI2; PMID 28968829
- IRAK3: ExTRI2, SIGNOR (3 up, 0 down); PMID 25585690
- IRF8: ExTRI2, GEREDB (3 up, 0 down); PMID 16239257, 18483179
- IRS2: ExTRI2, NTNU Curated; PMID 10077005, 28375666
- ITGAL: ExTRI2; PMID 19997594
- ITPR1: ExTRI2 (3 up, 0 down); PMID 28495269
- JAG1: ExTRI2; PMID 32568179
- KCNA5: ExTRI2; PMID 8938730
- KCNB2: ExTRI2; PMID 38075025
- KCNJ4: ExTRI2; PMID 8058070
- KCNN2: GEREDB; PMID 17396235
- KDM4B: ExTRI2; PMID 27141101
- KDM5A (lysine demethylase 5A): ExTRI2; PMID 38041811
- KLF13: ExTRI2 (4 up, 0 down); PMID 27451392, 25336632
- KLF15: ExTRI2, SIGNOR, NTNU Curated (8 up, 1 down); PMID 20956975, 23508109, 21284984, 37702262, 26692489, 37109470, 32366358, 28794031 and 2 more
- KLF5: ExTRI2, SIGNOR (4 up, 0 down); PMID 27777311, 28030791
- KLF9 (KLF transcription factor 9): ExTRI2, SIGNOR (3 up, 0 down); PMID 27777311, 37690661, 22962255
- KLK10: ExTRI2; PMID 17937626
- KLK3: ExTRI2 (6 up, 0 down); PMID 9389513, 8626436, 16724108, 24615402, 36212458, 24765197
- KRT32: ExTRI2; PMID 31863073
- KRT5 (keratin 5): ExTRI2; PMID 18174358
- KRT77: ExTRI2; PMID 20880987
- LAD1: ExTRI2, GEREDB (3 up, 0 down); PMID 16239257
- LAMB1: NTNU Curated; PMID 8869109
- LCK: ExTRI2; PMID 18840710
- LCN2: ExTRI2, GEREDB (3 up, 0 down); PMID 19124469, 25552549
- LCT: ExTRI2; PMID 25744420
- LDHA: ExTRI2; PMID 28325773
- LEFTY1: ExTRI2; PMID 28938408
- LEP: ExTRI2 (4 up, 2 down); PMID 24430397, 9654058, 36379105, 17556850, 19939912, 21704006, 12915696, 27716396
- LEPR: ExTRI2; PMID 27716396
- LMO3: GOA; PMID 23823477
- LPL: ExTRI2, GEREDB (3 up, 0 down); PMID 2001346, 7627771, 8950619
- LRRK2 (leucine rich repeat kinase 2): ExTRI2, NTNU Curated (2 up, 0 down); PMID 24064060
- LTBR (lymphotoxin beta receptor): ExTRI2, NTNU Curated (4 up, 0 down); PMID 11399522, 7656158
- LYZ: GEREDB; PMID 2762116
- MAGI2: ExTRI2; PMID 32533587
- MAOA: ExTRI2, TRRUST, TFactS, GOA, NTNU Curated (4 up, 0 down); PMID 16728402, 30351951, 33795839, 19631715, 15946989
- MAOB: ExTRI2; PMID 8680861
- MAP3K14: ExTRI2 (2 up, 0 down); PMID 23239753
- MAST1: ExTRI2 (3 up, 0 down); PMID 34400618
- MCL1: ExTRI2, GEREDB, NTNU Curated; PMID 20156337, 31645658
- MED19: ExTRI2; PMID 35184651
- MFSD2A: ExTRI2; PMID 37463052
- MGMT: ExTRI2; PMID 20308330
- MID1IP1 (MID1 interacting protein 1): ExTRI2; PMID 19036452
- MIF: ExTRI2 (2 up, 0 down); PMID 33844457
- MIR29A: ExTRI2; PMID 30742779
- MIR379: ExTRI2; PMID 25510864
- MIR665: ExTRI2; PMID 37743032
- MIR708: ExTRI2; PMID 30726934
- MME: ExTRI2; PMID 1847594
- MS4A8: ExTRI2 (2 up, 0 down); PMID 24965772, 20824698
- MSTN: ExTRI2 (4 up, 0 down); PMID 11701425, 15064583, 12721153, 22939086, 26066356
- MSX2: ExTRI2; PMID 18787189
- MT1A: NTNU Curated; PMID 9705897
- MT1X: ExTRI2; PMID 11713267
- MUC1: ExTRI2; PMID 9949172
- MYB (MYB proto-oncogene, transcription factor): ExTRI2; PMID 12034755
- MYF5: ExTRI2; PMID 9427286
- MYOC: ExTRI2 (2 up, 0 down); PMID 11726619, 17768383, 19696178
- NCAM1: ExTRI2; PMID 19669692, 20623537
- NCOA1: ExTRI2, SIGNOR (3 up, 0 down); PMID 9590696, 22647578
- NDRG2: ExTRI2; PMID 21928335
- NECAB1: ExTRI2 (2 up, 0 down); PMID 37863964
- NFIL3: ExTRI2, SIGNOR, NTNU Curated (3 up, 0 down); PMID 19805059, 23425966, 28416324
- NFKBIA: ExTRI2, SIGNOR, NTNU Curated (10 up, 3 down); PMID 7569975, 15879558, 11694573, 12361720, 25676786, 12500112, 28916285, 17598886 and 1 more
- NHERF2: ExTRI2; PMID 12842861
- NLRP3: ExTRI2 (2 up, 0 down); PMID 37481827, 27595136
- NME1 (NME/NM23 nucleoside diphosphate kinase 1): ExTRI2; PMID 14506169
- NOTCH2 (notch receptor 2): ExTRI2; PMID 32568179
- NOTCH4: NTNU Curated; PMID 17220278
- NOX1: ExTRI2; PMID 25171190
- NOX4: ExTRI2; PMID 29526705
- NPPA: ExTRI2, GEREDB, NTNU Curated (4 up, 0 down); PMID 8780246, 9171949, 1835978, 23595884
- NPR3: ExTRI2; PMID 8780246
- NPY: ExTRI2; PMID 15219769, 27235634, 37775688, 22610366, 21211530, 23897430, 9537819
- NR0B1: ExTRI2, NTNU Curated; PMID 16857744
- NR1I2: ExTRI2, TRRUST, GEREDB, NTNU Curated (13 up, 4 down); PMID 12815172, 19956653, 18332045, 30264400, 21333771, 18299335, 22570346, 17298222 and 9 more
- NR1I3: ExTRI2, HTRI, GEREDB, DoRothEA_A (10 up, 0 down); PMID 12511605, 19630272, 16608920, 15382119, 17298222, 23220176, 14705859, 12815172 and 5 more
- NR2F2: SIGNOR (2 up, 0 down); PMID 14739255
- NR5A2: ExTRI2 (3 up, 0 down); PMID 35741034
- NSMF: ExTRI2; PMID 29424686
- NT5E: ExTRI2; PMID 6257546
- NTRK2: ExTRI2 (2 up, 0 down); PMID 24845182, 28579944, 32982244
- NTS: GEREDB, NTNU Curated (2 up, 0 down); PMID 7476995
- OCLN: ExTRI2, GEREDB, NTNU Curated (7 up, 0 down); PMID 18782596, 18501346, 30284340, 31445133, 15790664, 23637179
- ODC1: ExTRI2; PMID 1340062
- OGN: ExTRI2; PMID 21938403
- ORM1: ExTRI2, NTNU Curated (15 up, 0 down); PMID 16095699, 3804995, 8441418, 9428795, 9872941, 2039514, 1702418, 3216868 and 1 more
- P2RY12: ExTRI2; PMID 37566177
- P4HA3 (prolyl 4-hydroxylase subunit alpha 3): ExTRI2; PMID 32953885
- PAH: ExTRI2; PMID 11573942
- PCK1: ExTRI2, SIGNOR, NTNU Curated (15 up, 6 down); PMID 11069927, 26652733, 17095578, 12560325, 11557972, 11333185, 16100117, 12118039 and 11 more
- PCK2: ExTRI2 (4 up, 1 down); PMID 11518712, 29266408, 32998617, 33881729, 22585831, 9544984, 8449898, 9773973
- PDK2: ExTRI2; PMID 37188779
- PDK4: ExTRI2, NTNU Curated (3 up, 0 down); PMID 15047604, 37224504, 19703515, 26576332
- PDPN: ExTRI2; PMID 20042713
- PDS5B: ExTRI2; PMID 32533587
- PELP1: ExTRI2; PMID 26825173
- PER1: ExTRI2, SIGNOR (3 up, 0 down); PMID 19805059, 24065704, 20649850
- PER2: ExTRI2, SIGNOR (3 up, 0 down); PMID 19805059, 27133904, 30522007, 19429162, 27725099
- PGRMC1: ExTRI2; PMID 26919974
- PIGR: ExTRI2, GEREDB; PMID 19925828
- PKIB: ExTRI2; PMID 38030378
- PLA2G4A: ExTRI2, HTRI, NTNU Curated (7 up, 0 down); PMID 17901074, 20203101, 20156884
- PLAU: ExTRI2, NTNU Curated (2 up, 0 down); PMID 18239069, 28972182, 3126194, 15011750
- PLEKHF1: ExTRI2; PMID 30194287
- PLG: ExTRI2; PMID 27690691
- PNMT: ExTRI2, NTNU Curated (21 up, 0 down); PMID 12021400, 15240394, 9795195, 19539715, 9603193, 19036879, 12933902, 10357937 and 1 more
- PNPLA2: ExTRI2 (4 up, 0 down); PMID 35745765, 29031716, 29266408, 8090251, 24511146
- POR (cytochrome p450 oxidoreductase): ExTRI2 (9 up, 0 down); PMID 31825663, 27856527
- POT1: NTNU Curated; PMID 23342266
- PPARA: ExTRI2 (6 up, 0 down); PMID 35476174, 27367842, 10555173, 7929119
- PPARG: ExTRI2, SIGNOR, NTNU Curated (12 up, 1 down); PMID 10649448, 27777311, 8754811, 11279134, 24811171, 30622240, 20478996, 35614477 and 2 more
- PPARGC1A: ExTRI2 (3 up, 2 down); PMID 35179955, 10554443, 25361084, 33473105, 26479079, 26830012, 26401978
- PPP2R2C: ExTRI2 (2 up, 0 down); PMID 28805158
- PPP3CA: ExTRI2; PMID 10553895
- PRKCE: ExTRI2; PMID 8186194
- PRKCG: ExTRI2, GEREDB (2 up, 0 down); PMID 16319314
- PRODH: ExTRI2 (2 up, 1 down); PMID 23508109, 26088140, 32366358
- PRPH: ExTRI2; PMID 10357937
- PRRT2: ExTRI2; PMID 35052545
- PSEN1: ExTRI2; PMID 33519376
- PSIP1: ExTRI2; PMID 37626856
- PTGDS: ExTRI2; PMID 19451694
- PTGER4: ExTRI2; PMID 31302096
- PTGIS (prostaglandin I2 synthase): ExTRI2; PMID 32953885
- PTGS1: ExTRI2, TRRUST, NTNU Curated (6 up, 0 down); PMID 19570036, 18599619, 14604816, 33039525, 18584335, 31251961
- PTGS2: ExTRI2, NTNU Curated (25 up, 21 down); PMID 10827178, 16198345, 18650268, 18657608, 18945810, 19797430, 9918831, 10631313 and 19 more
- PTK6: ExTRI2 (7 up, 0 down); PMID 6552977, 26825173, 29991529, 7207976, 6553075
- PTPN11 (protein tyrosine phosphatase non-receptor type 11): ExTRI2; PMID 27275015
- RABEP2 (rabaptin, RAB GTPase binding effector protein 2): ExTRI2; PMID 15899836
- RAMP1: ExTRI2; PMID 28375666, 16458982
- RARG: ExTRI2, GEREDB; PMID 20885999
- RASD1: ExTRI2, NTNU Curated (5 up, 0 down); PMID 22700767
- REG1CP: ExTRI2; PMID 31767869
- REG3A: ExTRI2; PMID 31767869
- RELB: ExTRI2 (3 up, 0 down); PMID 23239753
- RELN: ExTRI2; PMID 22610366
- RHOA: ExTRI2 (2 up, 0 down); PMID 20410611, 17046241
- RHOB: ExTRI2, GEREDB (4 up, 0 down); PMID 19278840, 18840672, 17046241
- RHOC: ExTRI2; PMID 17046241
- RLN2: ExTRI2, HTRI, TRRUST, NTNU Curated, DoRothEA_A (2 up, 0 down); PMID 15149733, 19289144
- ROR1 (ROR family WNT receptor 1): ExTRI2; PMID 30867597
- RORA: ExTRI2; PMID 30923260
- RPL32: ExTRI2; PMID 11000527
- RPS6KA3 (ribosomal protein S6 kinase A3): TRRUST; PMID 11705993
- RPSA (ribosomal protein SA): ExTRI2; PMID 166186
- RXRA: SIGNOR, GEREDB (3 up, 0 down); PMID 12573484, 10860926
- S100A10: ExTRI2, NTNU Curated; PMID 21367534, 18440154
- S100P: ExTRI2, TRRUST, NTNU Curated (10 up, 0 down); PMID 21751241, 20155429, 23364898
- SAA1 (serum amyloid A1): ExTRI2 (3 up, 0 down); PMID 28941781, 12938239, 27998979
- SCD: ExTRI2; PMID 26494244
- SCG2: ExTRI2; PMID 10357937
- SCGB1A1: ExTRI2; PMID 6098443, 20042713
- SCNN1A: ExTRI2, HTRI, TRRUST, GEREDB, NTNU Curated, DoRothEA_A (12 up, 2 down); PMID 10212217, 10419459, 11266509, 11390395, 32838581, 10722699, 32139118, 16189295 and 2 more
- SCNN1G: ExTRI2 (4 up, 2 down); PMID 27522653, 30195057, 17241874
- SERPINA3: ExTRI2; PMID 10713133, 22673229
- SERPINB3: NTNU Curated; PMID 9458711
- SERPINB5 (serpin family B member 5): ExTRI2, GEREDB, NTNU Curated; PMID 17016446, 2005127
- SERPINE1: ExTRI2, GEREDB, NTNU Curated (9 up, 7 down); PMID 10518526, 12902338, 16423881, 19153071, 36900323, 26242202, 29774963, 16839355 and 4 more
- SGK1: ExTRI2, SIGNOR, NTNU Curated (35 up, 2 down); PMID 15793248, 16533503, 16690749, 23991167, 37370761, 19461886, 31187175, 11278764 and 37 more
- SHBG: GEREDB; PMID 8136309
- SIRPA (signal regulatory protein alpha): ExTRI2 (4 up, 0 down); PMID 18728125, 35127380
- SIRT1: NTNU Curated; PMID 21390332
- SLC10A1: ExTRI2, NTNU Curated (5 up, 0 down); PMID 16123152, 21330447
- SLC10A2: ExTRI2, TRRUST, GEREDB, NTNU Curated (8 up, 0 down); PMID 14684580, 16123152
- SLC1A2: GEREDB; PMID 16079146
- SLC22A1: ExTRI2 (3 up, 2 down); PMID 24399729, 18305376, 36462646
- SLC22A2: ExTRI2; PMID 36462646
- SLC22A5 (solute carrier family 22 member 5): ExTRI2; PMID 30194287
- SLC2A2: ExTRI2 (2 up, 0 down); PMID 29717618, 36518559, 9395482
- SLC2A3: ExTRI2, GEREDB (2 up, 0 down); PMID 10199793, 34399087, 28325773
- SLC2A4: ExTRI2 (2 up, 0 down); PMID 33619826, 12169445
- SLC2A5: ExTRI2, NTNU Curated (3 up, 0 down); PMID 21222652, 18556366
- SLC51A: ExTRI2; PMID 19562681
- SLC51B: ExTRI2; PMID 19562681
- SLC6A2: ExTRI2, NTNU Curated (2 up, 0 down); PMID 21883217
- SLC9A3: ExTRI2 (2 up, 1 down); PMID 12842861, 31474871, 16971495
- SOAT1: ExTRI2; PMID 15353128
- SOD1: ExTRI2 (2 up, 0 down); PMID 22510373
- SOD2: ExTRI2; PMID 9038369
- SOX2: ExTRI2; PMID 35255002
- SPHK1: ExTRI2 (2 up, 0 down); PMID 26183376, 16414307
- SPNS1: ExTRI2; PMID 27632388
- SRC: ExTRI2; PMID 18682536, 9649342
- STAT3: ExTRI2; PMID 29317219
- STAT5A: ExTRI2 (8 up, 0 down); PMID 25043756, 12142223, 30194287, 10959420, 9973262, 10984248
- STK39: ExTRI2; PMID 31474871
- STMN2: ExTRI2; PMID 30429451
- SULT1A1: NTNU Curated (3 up, 0 down); PMID 14570770, 11454732
- SULT1E1: ExTRI2 (2 up, 0 down); PMID 18794126
- TAC1: ExTRI2 (2 up, 2 down); PMID 25150176, 25001955, 16326019
- TAT: ExTRI2, TRRUST, GEREDB, NTNU Curated (25 up, 2 down); PMID 12815172, 15310238, 15459252, 8094667, 9210406, 22465009, 18177856, 15340052 and 27 more
- TBX2: ExTRI2; PMID 36790081
- TCF7: ExTRI2; PMID 32937153
- TDO2: ExTRI2, SIGNOR, GEREDB, NTNU Curated (4 up, 3 down); PMID 16272140, 17622221, 19003156, 25110054, 35422905, 2831456, 1511007, 23558111 and 1 more
- TEAD4: ExTRI2 (4 up, 0 down); PMID 31289134, 30622240
- TERF1: NTNU Curated; PMID 23342266
- TFF1: ExTRI2; PMID 22534050
- TGFA: ExTRI2; PMID 26797516
- TGFB1: ExTRI2, GEREDB (5 up, 4 down); PMID 12902338, 25649164, 9625780, 10554397, 35749380, 25666906, 6552977, 7883868 and 1 more
- TGFB3: ExTRI2; PMID 7883868, 35739197
- TGFBR2: ExTRI2, GEREDB (3 up, 0 down); PMID 19278840, 16887915
- TGM1: GEREDB; PMID 1356818
- TH (tyrosine hydroxylase): ExTRI2, GEREDB, NTNU Curated (10 up, 0 down); PMID 19476543, 26598419, 11158254, 12101044, 19190257, 7209465, 27267863, 15583474 and 1 more
